Organism: Bradyrhizobium sp. (strain BTAi1 / ATCC BAA-1182)

Member: Phosphomethylpyrimidine synthase, gene thiC (BBta_6226), UniProt A5EPQ5, EC 4.1.99.17
  5-amino-1-(5-phospho-beta-D-ribosyl)imidazole + S-adenosyl-L-methionine = 4-amino-2-methyl-5-(phosphooxymethyl)pyrimidine + CO + 5'-deoxyadenosine + formate + L-methionine + 3 H(+) [RHEA:24840]
  Cofactors: [4Fe-4S] cluster
  Evidence for the pathway: by sequence model
Member: Thiazole synthase, gene thiG (BBta_6224), UniProt A5EPQ3, EC 2.8.1.10
  [ThiS sulfur-carrier protein]-C-terminal-Gly-aminoethanethioate + 2-iminoacetate + 1-deoxy-D-xylulose 5-phosphate = [ThiS sulfur-carrier protein]-C-terminal Gly-Gly + 2-[(2R,5Z)-2-carboxy-4-methylthiazol-5(2H)-ylidene]ethyl phosphate + 2 H2O + H(+) [RHEA:26297]
  Location: Cytoplasm
  Evidence for the pathway: by sequence model

Pathway: thiamine diphosphate biosynthesis (cofactor biosynthesis) in Bradyrhizobium sp. (strain BTAi1 / ATCC BAA-1182).
